levanase
KEGG ortholog K01212
Symbol: sacC, levB
EC: 3.2.1.65

Reactions catalysed
  H2O + Levan(m+n) <=> Levan(m) + Levan(n) (R05624)
  Levan <=> Levanbiose (R11311)

Pathways
  Starch and sucrose metabolism (map00500)

Functional classification
  Enzymes > 3. Hydrolases > 3.2  Glycosylases > 3.2.1  Glycosidases, i.e. enzymes that hydrolyse O- and S-glycosyl compounds > 3.2.1.65  levanase

Genes in model organisms
  Bacillus subtilis subsp. subtilis 168: levB

Cross-references
  COG: COG1621
  GO: 0031219
  CAZy: GH32

References
  Pereira Y et al. yveB, Encoding endolevanase LevB, is part of the sacB-yveB-yveA levansucrase tricistronic operon in Bacillus subtilis. Microbiology 147:3413-9 (2001) doi:10.1099/00221287-147-12-3413
